Ackr1 (MGI:MGI:1097689)
GO-CAM causal activity model. Organism: Mus musculus.

Annotated activities:
- Ackr1 acts causally upstream of or within regulation of chemokine production [PMID 20643340]
- Ackr1 acts causally upstream of or within inflammatory response [PMID 10961863]